MNXR165380: reaction in the MetaNetX namespace

Reaction: a lyso-cardiolipin (MNXM1096851) [side 1] = a lyso-cardiolipin (MNXM1096851) [side 2]
Mass and charge balanced. Transport between compartments.
Compounds:
- a lyso-cardiolipin (MNXM1096851; metacycM:a-lyso-cardiolipin)

The same reaction in each source database:
- MetaCyc TRANS-RXN-387: a lyso-cardiolipin [outside] => a lyso-cardiolipin [inside]
